Organism: Arabidopsis thaliana
Source: AraCyc PMN 17

Reaction steps:
1. 3 H+ + (E)-4-coumaroyl-CoA + 3 malonyl-CoA => naringenin chalcone + 3 CO2 + 4 coenzyme A (EC 2.3.1.74)
   enzyme: Type III polyketide synthase A, encoded by PKSA (AT1G02050); evidence: PMID 20442277. Note: LAP5 (AT4G34850) and LAP6 (AT1G02050) belong to the type III polyketide synthase (PKS) superfamily. In vitro assay of the LAP5 and LAP6 recombinant proteins detected multiple enzyme activities, which however does not include naringenin chalcone synthase activity. The recombinant protein was shown to condense one molecule of 4-coumaroyl-CoA with 2 molecule of malonyl-CoA to form trans- and cis-bisnoryangonin. However bisnoryangonin has been reported as an enzymatic 'derailment' product (i.e., an incomplete biosynthetic product that detaches from the enzyme prior to completion of all the enzymatic steps). In addition, no presence of bisnoryangonin or its glycosides was detected in the Arabidopsis plants, indicating that bisnoryangonin is unlikely the in vivo physiological product of LAP5 and LAP6. The recombinant protein was also shown to catalyze condensation reactions using medium- and long-chain fatty acyl-CoA and malonyl-CoA as starter molecules, resulting in the formation of triketide (major products) and tetraketide (minor products) alpha-pyrone lipids. Again, pyrone lipids were not detected in Arabidopsis developing anthers, where LAP5 and LAP6 are supposed to express and function. As such, the physiological substrates and the biological functions of LAP5 and LAP6 remain unclear.
   enzyme: Type III polyketide synthase B, encoded by PKSB (AT4G34850); evidence: PMID 20442277. Note: LAP5 (AT4G34850) and LAP6 (AT1G02050) belong to the type III polyketide synthase (PKS) superfamily. In vitro assay of the LAP5 and LAP6 recombinant proteins detected multiple enzyme activities, which however does not include naringenin chalcone synthase activity. The recombinant protein was shown to condense one molecule of 4-coumaroyl-CoA with 2 molecule of malonyl-CoA to form trans- and cis-bisnoryangonin. However bisnoryangonin has been reported as an enzymatic 'derailment' product (i.e., an incomplete biosynthetic product that detaches from the enzyme prior to completion of all the enzymatic steps). In addition, no presence of bisnoryangonin or its glycosides was detected in the Arabidopsis plants, indicating that bisnoryangonin is unlikely the in vivo physiological product of LAP5 and LAP6. The recombinant protein was also shown to catalyze condensation reactions using medium- and long-chain fatty acyl-CoA and malonyl-CoA as starter molecules, resulting in the formation of triketide (major products) and tetraketide (minor products) alpha-pyrone lipids. Again, pyrone lipids were not detected in Arabidopsis developing anthers, where LAP5 and LAP6 are supposed to express and function. As such, the physiological substrates and the biological functions of LAP5 and LAP6 remain unclear.
   enzyme: chalcone synthase, encoded by AT4G00040
2. naringenin chalcone => (2S)-naringenin (EC 5.5.1.6)
   enzyme: chalcone isomerase, encoded by AT3G55120, AT5G66220
3. (2S)-naringenin + dioxygen + a reduced [NADPH-hemoprotein reductase] => (2S)-eriodictyol + an oxidized [NADPH-hemoprotein reductase] + H2O + H+ (EC 1.14.14.82)
   enzyme: naringenin,NADPH:oxygen oxidoreductase (3-hydroxylating), encoded by CYP75B1 (AT5G07990); evidence: PMID 11030432. Note: TargetP location: * The gene encoding the flavonoid 3'-hydroxylase in Arabidopsis thaliana was isolated and its molecular function verfied by recombinant expression in yeast. The enzyme converted both naringenin and dihydrokaempferol into the corresponding 3',4'-hydroxylated products, i.e. eriodictyol and dihydroquercetin respectively. The enzyme has been characterized as a cytochrome P450-dependent monooxygenase and was highly expressed in senescing leaves, flowers and siliques [PMID 11030432]
   enzyme: flavonoid 3'-monooxygenase, encoded by CYP75B1 (AT5G07990); evidence: PMID 11030432. Note: TargetP location: * The gene encoding the flavonoid 3'-hydroxylase in Arabidopsis thaliana was isolated and its molecular function verfied by recombinant expression in yeast. The enzyme converted both naringenin and dihydrokaempferol into the corresponding 3',4'-hydroxylated products, i.e. eriodictyol and dihydroquercetin respectively. The enzyme has been characterized as a cytochrome P450-dependent monooxygenase and was highly expressed in senescing leaves, flowers and siliques [PMID 11030432]
4. (2S)-eriodictyol + dioxygen + 2-oxoglutarate => (+)-taxifolin + CO2 + succinate (EC 1.14.11.9)
   enzyme: flavanone 3β-hydroxylase, encoded by AT3G51240
5. (+)-taxifolin + 2-oxoglutarate + dioxygen => quercetin + succinate + CO2 + H2O (EC 1.14.20.6)
   enzyme: flavonol synthase, encoded by FLS (AT5G08640); evidence: PMID 9112784, 12126705. Note: The gene encoding the flavonol synthase (FLS) involved in flavonoid biosynthesis was identified in Arabidopsis thaliana [PMID 9112784]. The enzyme was recombinant expressed in E. coli and characterized. The purified enzyme catalyzed the formation of quercetin and kaempferol from its corresponding dihydroflavonol precursors [PMID 12126705].
6. (2S)-eriodictyol + a reduced [NADPH-hemoprotein reductase] + dioxygen => (2S)-dihydrotricetin + an oxidized [NADPH-hemoprotein reductase] + H2O (EC 1.14.13.88)
   no enzyme is linked to this step in the database
   follows step 3
7. (2S)-eriodictyol + 2-oxoglutarate + dioxygen => luteolin + succinate + CO2 + H2O (EC 1.14.20.5)
   no enzyme is linked to this step in the database
   follows step 3
8. (2S)-naringenin + 2-oxoglutarate + dioxygen => (+)-dihydrokaempferol + succinate + CO2 (EC 1.14.11.9)
   enzyme: dihydrokaempferol synthase, encoded by FLS (AT5G08640); evidence: PMID 9112784, 12126705. Note: The gene encoding the flavonol synthase (FLS) involved in flavonoid biosynthesis was identified in Arabidopsis thaliana [PMID 9112784]. The enzyme was recombinant expressed in E. coli and characterized. The purified enzyme catalyzed the formation of quercetin and kaempferol from its corresponding dihydroflavonol precursors [PMID 12126705].
   enzyme: naringenin 3-dioxygenase, encoded by AT3G51240
   follows step 2
9. (+)-dihydrokaempferol + 2-oxoglutarate + dioxygen => kaempferol + succinate + CO2 + H2O + H+ (EC 1.14.20.6)
   enzyme: kaempferol synthase, encoded by FLS (AT5G08640); evidence: PMID 9112784, 12126705. Note: The gene encoding the flavonol synthase (FLS) involved in flavonoid biosynthesis was identified in Arabidopsis thaliana [PMID 9112784]. The enzyme was recombinant expressed in E. coli and characterized. The purified enzyme catalyzed the formation of quercetin and kaempferol from its corresponding dihydroflavonol precursors [PMID 12126705].
10. (2S)-naringenin + 2-oxoglutarate + dioxygen => apigenin + succinate + CO2 + H2O + H+ (EC 1.14.20.5)
   no enzyme is linked to this step in the database
   follows step 2

Genes (31): LAP6, LAP5, AT4G00040, TT5, AT5G66220, TT7, F3H, FLS1, TT4, CHIL, AT5G66230, FAP3, FAP1, FAP2, DTA4, AT4G10500, AT2G44800, KUOX1, AT4G10490, AT2G36690, AT3G60290, DMR6, AT2G06960, CYP78A9, JRG21, FLS3, FLS6, FLS4, FLS2, FLS5, AT5G48020

Pathway name: flavonoid biosynthesis (in equisetum)

Identifier: PWY-6787
Pathway class: Flavonoid Biosynthesis
References: PMID 11724379, 3738520, 8672888, 3321063, 10536025, 10514319, 10975502, 11402179, 21301385, 20170379, 20011829, 21353683

Summary:
Supporting evidence for this pathway in Arabidopsis thaliana col: The expected taxonomic range of the pathway includes Arabidopsis thaliana col, and, enzyme(s) that catalyzes one or more of the key reactions in this pathway were predicted in Arabidopsis thaliana col. Summary from MetaCyc: General Background Flavonoids are secondary metabolites formed from phenylpropanoid and fatty acid derivatives and have important functions, acting as UV-B protectors [PMID 11724379], attractors of pollinators and seed dispersers, insect feeding attractors, anti-feedants, signal molecules in legume-rhizobium bacteria interactions [PMID 3738520], and fungicides. Flavonoids have also received a lot of attention due to their effect of human health. In some plant species, flavonoids are required for fertility, but this is not the case in Arabidopsis [PMID 8672888]. Biosynthesis is thought to occur in the cytoplasm through enzymes that are associated with the endoplasmatic reticulum membranes [PMID 3321063] where the enzymes form a large, macromolecular complex [PMID 10536025]. The structure of the major flavonoids in Arabidopsis have recently been described [PMID 10514319]. Under greenhouse conditions, only kaempferol glycosides accumulate in Arabidopsis. With higher UV exposure, quercetin metabolites can be detected as well [PMID 10514319]. Most flavonoids accumulate in the vacuole, the cuticular wax and in the cell wall [PMID 10975502]. Flavonoids are secondary metabolites formed from phenylpropanoid and fatty acid derivatives and have important functions, acting as UV-B protectors [PMID 11724379], attractors of pollinators and seed dispersers, insect feeding attractors, anti-feedants, signal molecules in legume-rhizobium bacteria interactions [PMID 3738520], and fungicides. Flavonoids have also received a lot of attention due to their effect of human health. In some plant species, flavonoids are required for fertility, but this is not the case in Arabidopsis [PMID 8672888]. Biosynthesis is thought to occur in the cytoplasm through enzymes that are associated with the endoplasmic reticulum membranes [PMID 3321063] where the enzymes form a large, macromolecular complex [PMID 10536025]. The structure of the major flavonoids in Arabidopsis have recently been described [PMID 10514319]. Under greenhouse conditions, only kaempferol glycosides accumulate in Arabidopsis. With higher UV exposure, quercetin metabolites can be detected as well [PMID 10514319]. Most flavonoids accumulate in the vacuole, the cuticular wax and in the cell wall [PMID 10975502]. Flavonoids constitute a relatively diverse family of aromatic molecules that are derived from Phenylalanine and malonyl-coenzyme A (CoA; via the fatty acidic pathway). [PMID 11402179] There are six major subgroups found in most higher plants: the chalcones, flavones, flavonols, flavandiols, anthocyanins, and condensed tannins (proanthocyanidins); a seventh group, the aurones, are not ubiquitos. Isoflavonoids are found mostly in legumes but also in a small number of non-legume plants and another specialized form of flavonoids, the phlobaphenes (monomers: 3-deoxyanthocyanins), have been detected in only a few species so far. Stilbenes, closely related to flavonoids, are synthesized by yet another group of unrelated species. About This Pathway Equisetum arvense (horsetail) grows in moist areas of temperate regions. The shoot has high levels of silicate and has been traditionally used as a cleansing agent. It is also used for a wide range of medicinal uses as it has a number of secondary metabolites that are bioactive agents[PMID 21301385]. The infertile shoots posses high levels of flavonoids, caffeic esters and complex glucosides. The fertile portion or the sporophyte lacks flavonoids. The equisetum flavonoids were shown to have antioxidant, germination-inhibitory and hepatoprotective effects [PMID 20170379], [PMID 20011829]. The protoflavones; protoapigenin and protogenkwaninare are promising anticarcinogenic agents. This pathway shows the flavonoid biosynthesis in infertile shoots of horsetail. 2-oxoglutarate-dependent dioxygenases convert flavonones, like NAR or eriodictyol, to flavones, dihydroflavonols and flavonols. The expression of flavone synthase I was demonstrated for the first time to occur in a plant taxon outside of Apiaceae [PMID 21353683].
